Reaction: 9-carboxy-3-hydroxynonanoyl-coa (MNXM10469) + NAD(+) (MNXM8) = 9-carboxy-3-oxononanoyl-coa (MNXM10470) + NADH (MNXM10)
Not balanced or not checked.
Compounds:
- 9-carboxy-3-hydroxynonanoyl-coa (MNXM10469; seedM:cpd16605)
- NAD(+) (MNXM8; chebi:57540), C21H26N7O14P2, charge -1, SMILES NC(=O)C1=CC=C[N+]([C@@H]2O[C@H](COP(=O)([O-])OP(=O)([O-])OC[C@H]3O[C@@H](N4C=NC5=C4N=CN=C5N)[C@H](O)[C@@H]3O)[C@@H](O)[C@H]2O)=C1
- 9-carboxy-3-oxononanoyl-coa (MNXM10470; seedM:cpd16606)
- NADH (MNXM10; chebi:57945), C21H27N7O14P2, charge -2, SMILES NC(=O)C1=CN([C@@H]2O[C@H](COP(=O)([O-])OP(=O)([O-])OC[C@H]3O[C@@H](N4C=NC5=C4N=CN=C5N)[C@H](O)[C@@H]3O)[C@@H](O)[C@H]2O)C=CC1

The same reaction in each source database:
- ModelSEED: NAD + 9-carboxy-3-hydroxynonanoyl-coa = NADH + 9-carboxy-3-oxononanoyl-coa

Names: dicarboxylate hydroxyacyl-coa dehydrogenase (c10:0); C10:0-CARBOXY3HYDROXYCOA-DEHYDROGENASE-RXN

Source identifiers: ModelSEED rxn12251
MetaNetX MNXR136839
